Enzyme: CDP-paratose synthase
EC 1.1.1.342
Class: Oxidoreductases > Acting on the CH-OH group of donors > With NAD+ or NADP+ as acceptor
Systematic name: CDP-alpha-D-paratose:NADP+ 4-oxidoreductase
Also called: rfbS (gene name)

[Reaction]
* CDP-alpha-D-paratose + NADP+ = CDP-4-dehydro-3,6-dideoxy-alpha-D-glucose + NADPH + H+

[Reactions in KEGG]
* CDP-3,6-dideoxy-D-glucose + NADP+ <=> CDP-4-dehydro-3,6-dideoxy-D-glucose + NADPH + H+ (R04265)

[Substrates]
* CDP-alpha-D-paratose; NADP+

[Products]
* CDP-4-dehydro-3,6-dideoxy-alpha-D-glucose; NADPH; H+

[Pathways]
* O-Antigen nucleotide sugar biosynthesis (map00541)
* Metabolic pathways (map01100)

[Comment]
* The enzyme is involved in synthesis of paratose and tyvelose, unusual 3,6-dideoxyhexose sugars that form part of the O-antigen in the lipopolysaccharides of several enteric bacteria. Isolated from Salmonella enterica subsp. enterica serovar Typhi (Salmonella typhi).

[Orthologs]
* CDP-paratose synthetase (rfbS, K12453)

[History]
* EC 1.1.1.342 created 2012

[References]
* Verma N and Reeves P. Identification and sequence of rfbS and rfbE, which determine antigenic specificity of group A and group D salmonellae. J Bacteriol 171:5694-701 (1989) PMID:2793833
* Hallis TM et al. Mechanistic studies of the biosynthesis of paratose: purification and characterization of CDP-paratose synthase. Biochemistry 37:4935-45 (1998) PMID:9538012
